Causal activity model. Organism: Danio rerio.

1. activity of pvalb8 [PMID 41090799]
   is causally upstream of or within neuromast hair cell development [PMID 41090799]
2. activity of pvalb8 [PMID 41090799]
   is causally upstream of or within regulation of Wnt signaling pathway [PMID 41090799]

Gene products: pvalb8

Model: Neuromast hair cell development enabled by pvalb8 Drer